candesartan
Rattus norvegicus, Comparative Toxicogenomics Database, MeSH C081643

Candesartan results in decreased expression of mRNA:
- Akr1b1, Cd36, Crispld2, Hspe1, Id1, Ptgis, Ybx3 (PMID 14871019)
- Ace2, Agtr1a, Agtr2, Bdkrb2, Cyp11b2, Klk1 (PMID 18796534)
- Ccn2, Cyba, Cybb, Ucp2 (PMID 16685210)
- Mmp9, Timp2, Timp3 (PMID 19047581)
- Pmch (PMID 21287150)
- Tnf (PMID 34906534)

Candesartan results in increased expression of mRNA:
- Akap11, Or4b1d (PMID 14871019)
- Bax, Tp53 (PMID 11409658)
- Mmp15 (PMID 19047581)
- Nppa (PMID 14639023)
- Ren (PMID 18796534)

Candesartan results in increased expression of protein:
- Bax, Tp53 (PMID 11409658)
- Mmp13 (PMID 19047581)
- Nppa (PMID 14639023)

Candesartan results in decreased expression of:
- Cyba, Cybb, Nox1, Nox4 (PMID 21107329)

Candesartan affects the expression of mRNA:
- Ace, Nr3c2 (PMID 18796534)

Candesartan results in decreased phosphorylation of protein:
- Akt1 (PMID 17922026)

Candesartan results in decreased expression of protein:
- Mmp9 (PMID 19047581)

Candesartan results in increased secretion of protein:
- Nppa (PMID 14639023)

Interactions in context:
- candesartan inhibits the reaction [AGT protein inhibits the reaction [Glycochenodeoxycholic Acid results in increased activity of CASP3 protein]] (PMID 23300732)
- candesartan inhibits the reaction [AGT protein promotes the reaction [Lipopolysaccharides results in increased expression of IL6 mRNA]] (PMID 10525314)
- candesartan inhibits the reaction [AGT protein results in increased expression of ENG mRNA] (PMID 15539634)
- candesartan inhibits the reaction [AGT protein results in increased expression of ENG protein] (PMID 15539634)
- candesartan inhibits the reaction [AGT protein results in increased expression of IL6 protein] (PMID 10525314)
- candesartan inhibits the reaction [AGT protein results in increased expression of PTHLH mRNA] (PMID 15728788)
- candesartan inhibits the reaction [AGT protein results in increased expression of PTHLH protein] (PMID 15728788)
- candesartan inhibits the reaction [AGT protein results in increased phosphorylation of and results in increased activity of MAPK1 protein] (PMID 23300732)
- candesartan inhibits the reaction [AGT protein results in increased phosphorylation of and results in increased activity of MAPK3 protein] (PMID 23300732)
- candesartan inhibits the reaction [Folic Acid results in increased localization of [AGT protein binds to AGTR1A protein]] (PMID 15728788)
- candesartan inhibits the reaction [Galactose results in decreased expression of ATG5 mRNA] (PMID 34906534)
- candesartan inhibits the reaction [Isoproterenol results in decreased expression of ATP2A2 protein] (PMID 16723803)
- candesartan inhibits the reaction [Galactose results in decreased expression of BECN1 mRNA] (PMID 34906534)
- [candesartan co-treated with epigallocatechin gallate] inhibits the reaction [Gentamicins results in increased expression of CASP3 protein] (PMID 30368989)
- candesartan inhibits the reaction [Gentamicins results in increased expression of CASP3 protein] (PMID 30368989)
- candesartan inhibits the reaction [Galactose results in decreased activity of CAT protein] (PMID 34906534)
- candesartan inhibits the reaction [Indomethacin results in increased expression of CXCL1 protein] (PMID 17763956)
- Amlodipine promotes the reaction [candesartan results in decreased expression of CYBA] (PMID 21107329)
- candesartan inhibits the reaction [Streptozocin results in increased expression of CYBA mRNA] (PMID 16139267)
- Hydrochlorothiazide promotes the reaction [candesartan results in decreased expression of CYBA] (PMID 21107329)
- Amlodipine promotes the reaction [candesartan results in decreased expression of CYBB] (PMID 21107329)
- Hydrochlorothiazide promotes the reaction [candesartan results in decreased expression of CYBB] (PMID 21107329)
- candesartan inhibits the reaction [Daunorubicin results in increased expression of FASLG protein] (PMID 16324756)
- candesartan inhibits the reaction [[Acetaldehyde co-treated with Cyanamide] results in increased expression of FOS protein] (PMID 26298003)
- candesartan inhibits the reaction [Acetaldehyde promotes the reaction [Cyanamide results in increased expression of FOS protein]] (PMID 26298003)
- candesartan inhibits the reaction [Galactose results in decreased expression of GDNF mRNA] (PMID 34906534)
- candesartan inhibits the reaction [Streptozocin results in increased expression of ICAM1 protein] (PMID 16139267)
- [candesartan co-treated with epigallocatechin gallate] inhibits the reaction [Gentamicins results in increased expression of IL1B protein] (PMID 30368989)
- candesartan inhibits the reaction [Gentamicins results in increased expression of IL1B protein] (PMID 30368989)
- LEP protein results in increased susceptibility to candesartan (PMID 21287150)
- candesartan inhibits the reaction [Indomethacin results in increased activity of MPO protein] (PMID 17763956)
- candesartan inhibits the reaction [Streptozocin results in increased expression of NOS2 protein] (PMID 16139267)
- candesartan inhibits the reaction [Streptozocin results in increased expression of NOS3 mRNA] (PMID 16139267)
- candesartan inhibits the reaction [Streptozocin results in increased expression of NOS3 protein] (PMID 16139267)
- Amlodipine promotes the reaction [candesartan results in decreased expression of NOX1] (PMID 21107329)
- Hydrochlorothiazide promotes the reaction [candesartan results in decreased expression of NOX1] (PMID 21107329)
- Amlodipine promotes the reaction [candesartan results in decreased expression of NOX4] (PMID 21107329)
- Hydrochlorothiazide promotes the reaction [candesartan results in decreased expression of NOX4] (PMID 21107329)
- candesartan inhibits the reaction [Isoproterenol results in decreased phosphorylation of PLN protein] (PMID 16723803)
- [candesartan co-treated with epigallocatechin gallate] inhibits the reaction [Gentamicins results in increased phosphorylation of RELA protein] (PMID 30368989)
- candesartan inhibits the reaction [Gentamicins results in increased phosphorylation of RELA protein] (PMID 30368989)
- candesartan inhibits the reaction [Isoproterenol results in increased phosphorylation of RYR2 protein] (PMID 16723803)
- [benazepril co-treated with candesartan] results in decreased expression of SMAD3 protein (PMID 19487956)
- [benazepril co-treated with candesartan] results in decreased expression of TGFB1 protein (PMID 19487956)
- candesartan inhibits the reaction [Nitric Oxide deficiency results in increased expression of TGFB1 mRNA] (PMID 16778335)
- candesartan inhibits the reaction [Nitric Oxide deficiency results in decreased expression of THBD protein] (PMID 16778335)
- [candesartan co-treated with epigallocatechin gallate] inhibits the reaction [Gentamicins results in increased expression of TNF protein] (PMID 30368989)
- candesartan inhibits the reaction [Galactose results in increased expression of TNF mRNA] (PMID 34906534)
- candesartan inhibits the reaction [Gentamicins results in increased expression of TNF protein] (PMID 30368989)
- candesartan inhibits the reaction [Streptozocin results in increased expression of VCAM1 protein] (PMID 16139267)

Effects on cell and tissue processes:
- candesartan inhibits the reaction [Galactose results in increased apoptotic chromosome condensation], in Hippocampus (PMID 34906534)
- candesartan inhibits the reaction [Daunorubicin results in increased apoptotic process], in Heart (PMID 16324756)
- candesartan results in increased apoptotic process, in Myocytes, Cardiac (PMID 11409658)
- [candesartan co-treated with epigallocatechin gallate] inhibits the reaction [Gentamicins results in decreased glutathione transferase activity], in Kidney (PMID 30368989)
- candesartan inhibits the reaction [Gentamicins results in decreased glutathione transferase activity], in Kidney (PMID 30368989)
- [candesartan co-treated with epigallocatechin gallate] inhibits the reaction [Gentamicins results in increased inflammatory response], in Kidney (PMID 30368989)
- candesartan inhibits the reaction [Gentamicins results in increased inflammatory response], in Kidney (PMID 30368989)
- candesartan affects lipid catabolic process, in Brain (PMID 34906534)
- [candesartan affects lipid catabolic process] which results in increased abundance of Malondialdehyde, in Brain (PMID 34906534)
- [candesartan co-treated with epigallocatechin gallate] inhibits the reaction [[Gentamicins results in increased lipid catabolic process] which results in increased abundance of Malondialdehyde], in Kidney (PMID 30368989)
- candesartan inhibits the reaction [[Galactose affects lipid catabolic process] which results in increased abundance of Malondialdehyde], in Brain (PMID 34906534)
- candesartan inhibits the reaction [[Gentamicins results in increased lipid catabolic process] which results in increased abundance of Malondialdehyde], in Kidney (PMID 30368989)
- candesartan inhibits the reaction [Galactose affects memory] (PMID 34906534)
- [candesartan co-treated with epigallocatechin gallate] inhibits the reaction [Gentamicins results in increased necrotic cell death], in Kidney (PMID 30368989)
- candesartan inhibits the reaction [Gentamicins results in increased necrotic cell death], in Kidney (PMID 30368989)
- candesartan results in increased positive regulation of urine volume, in Kidney (PMID 20943769)
- tempol inhibits the reaction [candesartan results in increased positive regulation of urine volume], in Kidney (PMID 20943769)
- Amlodipine promotes the reaction [candesartan results in decreased regulation of blood pressure], in Cardiovascular System (PMID 21107329)
- candesartan inhibits the reaction [[AGT co-treated with Sodium Chloride, Dietary] results in increased regulation of blood pressure], in Cardiovascular System (PMID 16868307)
- candesartan results in decreased regulation of blood pressure, in Cardiovascular System (PMID 12693379, 20048199, 21107329)
- Hydrochlorothiazide promotes the reaction [candesartan results in decreased regulation of blood pressure], in Cardiovascular System (PMID 21107329)
- candesartan inhibits the reaction [Daunorubicin results in increased regulation of cell size], in Heart, Muscle Cells (PMID 16324756)
- candesartan results in increased renal sodium excretion, in Kidney (PMID 20943769)
- tempol inhibits the reaction [candesartan results in increased renal sodium excretion], in Kidney (PMID 20943769)
- candesartan affects response to insulin (PMID 22253423)
- [Amlodipine co-treated with candesartan] results in decreased response to oxidative stress, in Cardiovascular System (PMID 21107329)
- [candesartan co-treated with epigallocatechin gallate] inhibits the reaction [Gentamicins results in decreased superoxide dismutase activity], in Kidney (PMID 30368989)
- candesartan inhibits the reaction [Gentamicins results in decreased superoxide dismutase activity], in Kidney (PMID 30368989)
- [AGTR2 protein co-treated with candesartan] results in increased vasoconstriction, in Mesenteric Arteries (PMID 15710752)
- candesartan inhibits the reaction [[AGT co-treated with Sodium Chloride, Dietary] results in increased vasoconstriction], in Kidney Cortex (PMID 16868307)
- candesartan inhibits the reaction [AGTR2 protein results in increased vasoconstriction], in Mesenteric Arteries (PMID 15710752)
- [AGTR2 protein co-treated with candesartan co-treated with Perindopril] results in increased vasodilation, in Mesenteric Arteries (PMID 15710752)
- [AGTR2 protein co-treated with candesartan] results in increased vasodilation, in Mesenteric Arteries (PMID 15710752)
